Pathway figure: This study
Paper: NAD+ Enhanced Mesenchymal Stromal Cells Effect on Muscle Atrophy by Improving SIRT1‐Mediated Mitochondrial Function via NAMPT. Jia Song, et al. J Cachexia Sarcopenia Muscle. 2025 Dec;16(6). PMC12699140, F7
Possible Homo sapiens genes, matched automatically to the figure's text: MSC, NAMPT, SIRT1
Possible Mus musculus genes, matched automatically to the figure's text: Msc, Nampt, Sirt1

Caption: Schematic diagram of this study. NAD+ enhances the therapeutic effect of MSCs on D‐gal–induced muscle atrophy by promoting NAMPT secretion, which acts on the SIRT1 signalling pathway, and promotes mitochondrial function and fatty acid oxidation in skeletal muscles
